A drug group

[Class]
* Cardiovascular agent
* DG02046  Hydrazinophthalazine derivative

The drug group described above: Dihydralazine
KEGG drug group DG00260

[Members]
* D07170  Dihydralazine (INN)
* D07830  Dihydralazine sulfate

[Comment]
* ATC code: C02DB01
